Candidate Homo sapiens genes, from OCR of the figure and alias matching: EGF, HGF, EGFR, FOXO1, XIAP, BCL2, BAD

Caption: Growth factor signaling pathways mediating survival in multipotential stromal cells. Vascular endothelial growth factor (VEGF) and platelet-derived growth factor (PDGF) bind PDGFR, and hepatocyte growth factor (HGF) binds c-Met, which causes phosphoinositide-3 kinase (PI3K) to be activated, converting PIP2 to PIP3 and activating Akt/protein kinase B (PKB). This leads to the inhibition of the Fork head family of transcription factors Foxo1, Foxo3 and Foxo4, and also causes inhibition of pro-death proteins Bim, Bad and Caspase9. At the same time there is activation of pro-survival proteins XIAP, Bcl2 and Bcl-xl. In addition, Akt activation causes activation of eNOS and HSP90, causing nitric oxide synthesis and angiogenesis that promotes survival. Binding of epidermal growth factor (EGF) to epidermal growth factor receptor (EGFR), in addition to activating Akt, brings together the guanine nucleotide exchange factor SOS and the small adapter protein Grb2, which activates the mitogen-activated protein kinase (MAPK) pathway: Ras-Raf-Mek1/2-Erk1/2. Activation of Erk leads to the expression of pro-survival proteins like NF-kB, Bcl2 and Bcl-xL. EGF binding to EGFR also causes PLCg to cleave PIP2 to IP3 and DAG, which activates protein kinase C (PKC). PKC can activate Raf and further cause downstream Erk activation. All these activated receptors, however, are quickly internalized by clathrin machinery or by alternate internalization mechanisms into the endosome where they continue to signal. The figure shows internalization of the EGF-EGFR complex continuing to signal in the cytosol, but once inside the lysosome, the receptor along with the ligand completely degrades and the survival signal is lost. Both the Akt and Erk signals generated therefore are acute and transient. Tethering of growth factors near the membrane, as in the case of EGF (tEGF), however, causes a more sustained signaling of Erk and Akt since the receptor-ligand complex signals for longer from the cell membrane, leading to multipotential stromal cell (MSC) survival for a more prolonged time period. Bcl2, B-cell lymphoma 2; DAG, diacylglycerol; Erk, extracellular signal related kinase; eNOS, endothelial nitric oxide synthase; HSP90, heat shock protein 90, IP3, inositol triphosphate; NF, nuclear factor; PDGFR, platelet-derived growth factor receptor; PLCg, phospholipase C gamma; PIP2, phosphatidylinositol-4,5-bisphosphate; PIP3, phosphotidylinositol-3,4,5-trisphosphate; XIAP, X-linked inhibitor of apoptosis protein.
Paper: Growth factor regulation of proliferation and survival of multipotential stromal cells. Melanie Rodrigues, et al. Stem Cell Res Ther. 2010;1(4):32-32. PMC2983445, F3
Pathway figure: Growth factor signaling pathways mediating survival in multipotential stromal cells
